# alcophosphamide:NAD+ oxidoreductase
KEGG reaction R08281

Equation:
Aldophosphamide + NADH + H+ <=> Alcophosphamide + NAD+

Compounds:
* NAD+ (C00003, C21H28N7O14P2)
* NADH (C00004, C21H29N7O14P2)
* H+ (C00080, H)
* Aldophosphamide (C07645, C7H15Cl2N2O3P)
* Alcophosphamide (C16551, C7H17Cl2N2O3P)

Substrate-product pairs:
* NAD+ / NADH (RC00001)
* Aldophosphamide / Alcophosphamide (RC00087)

Pathways:
* Drug metabolism - cytochrome P450 (map00982)

Enzymes:
* alcohol dehydrogenase (EC 1.1.1.1)

Orthologs:
* alcohol dehydrogenase (ADH, K00001): Arabidopsis AT1G32780, AT1G64710, AT5G24760
* S-(hydroxymethyl)glutathione dehydrogenase / alcohol dehydrogenase (frmA, ADH5, K00121): human ADH5; budding yeast SFA1; Arabidopsis AT1G22430, AT1G22440, AT4G22110, AT5G42250, HOT5; E. coli frmA
* alcohol dehydrogenase 1/7 (ADH1_7, K13951): human ADH1A, ADH1B, ADH1C, ADH7
* alcohol dehydrogenase 6 (ADH6, K13952): human ADH6
* alcohol dehydrogenase, propanol-preferring (adhP, K13953): budding yeast ADH5, ADH3, ADH2, ADH1; E. coli adhP
* alcohol dehydrogenase 4 (ADH4, K13980): human ADH4
